type IV lipoteichoic acid biosynthesis (S. pneumoniae) in Escherichia coli DH1
Subsystem of iEcDH1_1363, a genome-scale metabolic model of Escherichia coli DH1. It holds 1 reaction.
The model file names no subsystems; reactions are grouped by the subsystem or pathway that their identifiers have in BiGG, VMH, KEGG or MetaCyc, so a group may be only a fragment of its pathway.

Boundary reactions, extracellular space, leaves the system: Choline.